slc9a2 (ZFIN:ZDB-GENE-070912-541)
Organism: Danio rerio
Type: Gene Ontology causal activity model

Annotated activities:
- slc9a2 acts causally upstream of or within hypotonic salinity response [direct assay: PMID 17299134]